Zur - Enterococcaceae
Enterococcaceae, RegPrecise 3

Biological process: Zinc homeostasis
Effector: Zinc ion, (Zn2+)
Regulator family: FUR
Regulator type: Transcription factor
Regulation mode: repressor
Genomes: Enterococcus faecalis V583 (16 genes); Enterococcus faecium DO (8 genes)
Most common sites: CAAATCGTAACCATTACGATTTA, CAAAACGTAATCATTACGATTTG, CAAAACGTAACGTTTACGATTTG, TATTTCGTAATGATTCTGATTTA, CAAATCGTAAATATTACGGTTTA, AAAAGCGTAAAGATTACGATTTA

Regulated gene orthologs, most conserved first:
- rpsN2 (SSU ribosomal protein S14p): 2 of 2 genomes (EF3202, EfaeDRAFT_0070)
- zinT (zinc-binding lipoprotein ZinT): 2 of 2 genomes (EF3206, EfaeDRAFT_2092)
- zur (Zinc homeostasis transcriptional regulator Zur, Fur family): 2 of 2 genomes (EF2417, EfaeDRAFT_1775)
- ZnuA (Zinc ABC transporter, periplasmic-binding protein ZnuA): 2 of 2 genomes (EF0055, EfaeDRAFT_1581)
- znuC (Zinc ABC transporter, ATP-binding protein ZnuC): 2 of 2 genomes (EF0056, EfaeDRAFT_1582)
- znuB (Zinc ABC transporter, inner membrane permease protein ZnuB): 2 of 2 genomes (EF0057, EfaeDRAFT_1583)
- rpmG2 (LSU ribosomal protein L33p): 1 of 2 genomes (EF3203)
- yciC (Putative metal chaperone, involved in Zn homeostasis, GTPase of COG0523 family): 1 of 2 genomes (EF3204)
- rpmF2 (LSU ribosomal protein L32p): 1 of 2 genomes (EF0544)
